Curated chemical-gene interactions, Comparative Toxicogenomics Database
Organism: Rattus norvegicus

The compound results in increased expression of:
- Ahr (PMID 16704060)

Compound: dibenzacridine (MeSH C022289)
